The Hunger Games: p53 Regulates Metabolism upon Serine Starvation
The Hunger Games: p53 Regulates Metabolism upon Serine Starvation. Omid Tavana, et al. Cell Metab. ;17(2):159-161. PMC3634368, F1

Through glycolysis, glucose is converted into 3-PG, 3-phosphoglycerate, and shuttled into the serine synthesis pathway, as the demand for serine is great. Serine is then converted into glycine, where, p53 is elevated and activates p21 to promote cell cycle arrest and replenish GSH, glutathione. Conversion to inosine monophosphate (IMP) and resultant purine biosynthesis is suppressed. GSH pools suppress reactive oxygen species (ROS) generated from the TCA cycle. Cells lacking p53 or p21 generate IMP instead of replenishing GMP pools and succumb to excessive ROS.

Text mining of the figure suggests these Homo sapiens genes: CDKN1A, TCEAL1, NSG1, H3P16, TP53, TP63, TP73, IMPA1, BRAP
